Organism: Shewanella denitrificans (strain OS217 / ATCC BAA-1090 / DSM 15013)

Member: Glycerol-3-phosphate dehydrogenase [NAD(P)+], gene gpsA (Sden_3695), UniProt Q12HV8, EC 1.1.1.94
  dihydroxyacetone phosphate + NADH + H(+) => sn-glycerol 3-phosphate + NAD(+) [RHEA:11092]
  dihydroxyacetone phosphate + NADPH + H(+) => sn-glycerol 3-phosphate + NADP(+) [RHEA:11096]
  Location: Cytoplasm
  Evidence for the pathway: by sequence model

Pathway: glycerophospholipid metabolism (membrane lipid metabolism) in Shewanella denitrificans (strain OS217 / ATCC BAA-1090 / DSM 15013).
